Increased, Triglyceride formation leads to Increase, Liver steatosis
Key event relationship 486, AOP-Wiki
Upstream event: Increased, Triglyceride formation
Downstream event: Increase, Liver steatosis

Part of:
- NR1I3 (CAR) suppression leading to hepatic steatosis (AOP 58)
- NR1I2 (Pregnane X Receptor, PXR)  activation leading to hepatic steatosis (AOP 60)